MNXR112020: R08475

Reaction: Dictamnine (MNXM7298) = Platydesmine (MNXM7679)
Not balanced or not checked.
Compounds:
- Dictamnine (MNXM7298; chebi:4512), C12H9NO2, charge 0, SMILES COC1=C2C=COC2=NC2=C1C=CC=C2
- Platydesmine (MNXM7679; chebi:80682), C15H17NO3, charge 0, SMILES COC1=C2C[C@H](C(C)(C)O)OC2=NC2=CC=CC=C21

The same reaction in each source database:
- KEGG R08475: Platydesmine <=> Dictamnine
- ModelSEED rxn12120 (R08475): Platydesmine = Dictamnine
